Sodium/bile acid cotransporter 7 (gene SLC10A7, UniProt Q0GE19, HMDBP09064, locus 4q31.22); also called Na(+)/bile acid cotransporter 7, Solute carrier family 10 member 7

Organism: Homo sapiens
Location: Membrane; Multi-pass membrane protein (Potential)
General function: Involved in bile acid:sodium symporter activity
Domains: SBF (PF01758), DUF4137 (PF13593)

Associated metabolites
Sodium

Gene Ontology
Biological process: sodium ion transport
Cellular component: integral to membrane
Component: cell part; membrane
Function: transporter activity; bile acid:sodium symporter activity; organic acid:sodium symporter activity; organic acid transmembrane transporter activity; substrate-specific transmembrane transporter activity; transmembrane transporter activity
Molecular function: symporter activity
Process: sodium ion transport; monovalent inorganic cation transport; cation transport; ion transport; transport; establishment of localization

References
PMID 14702039, PMID 15489334, PMID 11230166, PMID 17974005, PMID 15932064